# Platelet-derived growth factor DD complex
Organism: Homo sapiens
Complex Portal accession: CPX-2880
Also called: PDGFD complex; PDGF-DD complex; PDGF-DD homodimer; Platelet-derived growth factor DD homodimer
Assembly: Homodimer

D-chain of the platelet-derived growth factor (PDGF). Binds to and activates PDGF receptor alpha (PDGFRalpha, P16234) and beta (PDGFRbeta, P09619) subunits by inducing receptor dimerisation and tyrosine phosphorylation. Is a potent mitogen for cells of mesenchymal origin. Plays an essential role in the regulation of embryonic development, cell proliferation, cell migration, survival and chemotaxis. Plays an important role in wound healing. Induces macrophage recruitment, increased interstitial pressure, and blood vessel maturation during angiogenesis. Can initiate events that lead to a mesangial proliferative glomerulonephritis, including influx of monocytes and macrophages and production of extracellular matrix

Properties: Homodimer. Binds to PDGF receptor beta homodimer (CPX-2889) and alpha-beta heterodimer (CPX-2890). Assembled into disulphide-linked dimers in the endoplasmic reticulum as inactive precursors. Proteolytic processing is necessary for activation and biological function in the exocytic pathway.

Gene Ontology: platelet-derived growth factor receptor binding (GO:0005161); platelet-derived growth factor receptor signaling pathway (GO:0048008); growth factor activity (GO:0008083); platelet-derived growth factor complex (GO:1990265)

Components:
1. PDGFD (Platelet-derived growth factor D, UniProt Q9GZP0), 2 copies

Reactome: R-HSA-381930, R-HSA-381948, R-HSA-381925, R-HSA-381944
Evidence: physical interaction evidence used in manual assertion (ECO:0000353); intact:EBI-9076630
References: PMID 15207811